Relations of Homo sapiens SYT14P1 in Comparative Toxicogenomics Database, through Pathway Commons

SYT14P1 is affected by aflatoxin B1 [PMID 27153756]; cyclosporin A [PMID 27989131].